Relations of Homo sapiens PDIA3 in PhosphoSitePlus, through Pathway Commons

PDIA3 has its phosphorylation controlled by CDK1 [PMID 18234856, 21712546, 25159151, 25814448].